terpentedienyl-diphosphate synthase
Rhea reaction RHEA:25613

Enzyme classification: EC 5.5.1.15, terpentedienyl-diphosphate synthase
Equation: (2E,6E,10E)-geranylgeranyl diphosphate = terpentedienyl diphosphate
Left side:
- (2E,6E,10E)-geranylgeranyl diphosphate [2-trans,6-trans,10-trans-geranylgeranyl diphosphate(3−)]: CHEBI:58756; formula C20H33O7P2, charge -3; SMILES CC(C)=CCC/C(C)=C/CC/C(C)=C/CC/C(C)=C/COP(=O)([O-])OP(=O)([O-])[O-]
Right side:
- terpentedienyl diphosphate [terpentedienyl diphosphate(3−)]: CHEBI:58821; formula C20H33O7P2, charge -3; SMILES CC1=CCC[C@H]2[C@](C)(CC/C(C)=C/COP(=O)([O-])OP(=O)([O-])[O-])[C@H](C)CC[C@]12C
Reaction SMILES (left to right): CC(C)=CCC/C(C)=C/CC/C(C)=C/CC/C(C)=C/COP(=O)([O-])OP(=O)([O-])[O-]>>[H][C@@]12CCC=C(C)[C@@]1(C)CC[C@@H](C)[C@@]2(C)CC/C(C)=C/COP(=O)([O-])OP(=O)([O-])[O-]
Status: approved, chemically balanced.
Cross-references: MetaCyc RXN-9456; KEGG R09714

Enzymes curated in Swiss-Prot (1 proteins, 1 organisms):
- Kitasatospora griseola (Streptomyces griseolosporeus): cyc1, Terpentedienyl-diphosphate synthase (Q9AJE4; experimental; PMID:12138123)

Literature: PMID:12839434, PMID:12138123, PMID:11567009
